EC 2.8.1.12: molybdopterin synthase (BRENDA)
KEGG pathways: Folate biosynthesis
MetaCyc pathways: molybdopterin biosynthesis; protein SAMPylation and SAMP-mediated thiolation
BRENDA pathways: molybdenum cofactor biosynthesis

Protein:
- Thermus thermophilus, Thermus thermophilus HB8 / ATCC 27634 / DSM 579, Staphylococcus aureus, no activity in Saccharomyces cerevisiae, Escherichia coli [Kanaujia 2007, Daniels 2008, Unkles 1999, Gutzke 2001, Wuebbens 2003]
- seed mutant viviparous15 (vp15) isolated from the UniformMu transposon-tagging population, the subunits are encoded by CNX genes; Zea mays [Suzuki 2006]
- A0A045HUW8; Mycobacterium tuberculosis [Wang 2019]
- cnxH (Q9Y8C1), cnxG (Q9Y8C2) (cnxH (Q9Y8C1): gene cnxH encoding the large subunit of MPT synthase; genes cnxG and cnxH, encoding the small subunit and the large subunit, respectively; cnxG (Q9Y8C2): gene cnxG encoding the small subunit of MPT synthase; genes cnxG and cnxH, encoding the small subunit and the large subunit, respectively); Aspergillus nidulans [Unkles 1999]
- moaE (P30749); Escherichia coli [Daniels 2008, Rudolph 2003]
- moaE2 (I7FL16); Mycolicibacterium smegmatis, Mycolicibacterium smegmatis ATCC 700084 [Wang 2019]
- moaX (Q6MWY3) (carrier subunit MoaX); Mycobacterium tuberculosis [Narrandes 2015]
- MOCS2 (O96007); Homo sapiens [Leimkuhler 2003, Rudolph 2001, Sloan 1999]

Reaction and mechanism:
- cyclic pyranopterin phosphate + 2 [molybdopterin-synthase sulfur-carrier protein]-Gly-NH-CH2-C(O)SH + H2O = molybdopterin + 2 molybdopterin-synthase sulfur-carrier protein (catalytic mechanism, structure function-relationship, overview); Staphylococcus aureus, Escherichia coli [Daniels 2008]
- cyclic pyranopterin phosphate + 2 [molybdopterin-synthase sulfur-carrier protein]-Gly-NH-CH2-C(O)SH + H2O = molybdopterin + 2 molybdopterin-synthase sulfur-carrier protein (catalytic mechanism, structure-function relationshipp analysis, overview); Escherichia coli [Rudolph 2003]
- cyclic pyranopterin phosphate + 2 [molybdopterin-synthase sulfur-carrier protein]-Gly-NH-CH2-C(O)SH + H2O = molybdopterin + 2 molybdopterin-synthase sulfur-carrier protein (reaction mechanism via an intermediate, that remains tightly associated with the protein, overview. Stoichiometry of 2 molecules of thiocarboxylated MoaD per conversion of a single precursor Z molecule to molybdopterin, protein-bound intermediate show a monosulfurated structure that contains a terminal phosphate group similar to that present in molybdopterin); Escherichia coli [Wuebbens 2003]
- cyclic pyranopterin phosphate + 2 [molybdopterin-synthase sulfur-carrier protein]-Gly-NH-CH2-C(O)SH + H2O = molybdopterin + 2 molybdopterin-synthase sulfur-carrier protein (two-step reaction of MPT synthesis where the dithiolene is generated by two thiocarboxylates derived from a single tetrameric MPT synthase, hypothetical model for the conversion of precursor Z to molybdopterin in the MPT synthase reaction, overview); Escherichia coli [Gutzke 2001]

Natural substrates and products:
- cyclic pyranopterin phosphate + 2 [molybdopterin-synthase sulfur-carrier protein]-Gly-NH-CH2-C(O)SH + H2O -> molybdopterin + 2 molybdopterin-synthase sulfur-carrier protein; Staphylococcus aureus, Escherichia coli, Homo sapiens [Daniels 2008, Gutzke 2001, Rudolph 2003, Wuebbens 2003, Leimkuhler 2003]
- cyclic pyranopterin phosphate + [molybdopterin-synthase sulfur-carrier protein]-Gly-NH-CH2-C(O)SH + H2O -> molybdopterin + molybdopterin-synthase sulfur-carrier protein; Mycobacterium tuberculosis [Narrandes 2015]

Substrates and products:
- in vitro generation of carboxylated and thiocarboxylated MoaD, overview; Escherichia coli [Gutzke 2001]
- cyclic pyranopterin phosphate + 2 [molybdopterin-synthase sulfur-carrier protein]-Gly-NH-CH2-C(O)SH + H2O -> molybdopterin + 2 molybdopterin-synthase sulfur-carrier protein (via reaction intermediate, overview); Staphylococcus aureus, Escherichia coli [Daniels 2008]

Function:
- Both forms of MoaD, carboxylated and thiocarboxylated, are monomeric and are able to form a heterotetrameric complex after coincubation in equimolar ratios with MoaE, but only the thiocarboxylated MPT synthase complex is able to convert precursor Z in vitro to MPT; Escherichia coli [Gutzke 2001]
- Lys-119 is a residue essential for activity and Arg-39 and Lys-126 are also residues critical for the reaction; Escherichia coli [Wuebbens 2003]
- active site struture and substrate-binding and catalytically important residues, overview; Escherichia coli [Daniels 2008]
- active site struture and substrate-binding and catalytically important residues, overview. Interaction between Glu125 and precursor Z in the enzyme-precursor Z cocrystals; Staphylococcus aureus [Daniels 2008]
- in the activated form of the enzyme this C-terminus is present as a thiocarboxylate. In the structure of a covalent complex of MPT synthase, an isopeptide bond is present between the C-terminus of the small subunit and a Lys side chain in the large subunit. The highly conserved active site residues are Arg39, Lys119, Lys126 and Arg140 in the large subunit; Homo sapiens [Rudolph 2001]
- molybdopterin synthase contains a binding pocket for the terminal phosphate of molybdopterin, structure of the MoaD thiocarboxylate, overview. The MoaE homodimer shows conformational changes accompanying binding of the MoaD subunit, overview. Position of the thiocarboxylate sulfur at the C-terminus of MoaD; Escherichia coli [Rudolph 2003]
- the C-terminal Gly of the small subunit CnxG, is crucial for the sulfur transfer process during the formation of molybdopterin, residues essential for function, overview; Aspergillus nidulans [Unkles 1999]
- the rate of conversion of precursor Z to MPT by the human enzyme is slower than that of the eubacterial homologue from Escherichia coli; Homo sapiens [Leimkuhler 2003]
- evolution (homologues of both molybdopterin synthase subunits are evident in diverse eukaryotic sources such as worm, rat, mouse, rice, and fruit fly as well as humans. In contrast, molybdopterin synthase homologues are absent in the yeast Saccharomyces cerevisiae); Aspergillus nidulans [Unkles 1999]
- evolution (molybdenum cofactor (Moco) biosynthesis is an evolutionarily conserved pathway present in eubacteria, archaea and eukaryotes, including humans. The strong structural similarity between the small subunit of MPT synthase and ubiquitin provides evidence for the evolutionary antecedence of the Moco biosynthetic pathway to the ubiquitin dependent protein degradation pathway); Homo sapiens [Rudolph 2001]
- malfunction (characterization of mutants identified in group B patients of molybdenum cofactor deficiency, molecular mechanism leading to human molybdenum cofactor deficiency, overview); Homo sapiens [Leimkuhler 2003]
- malfunction (chlorate-sensitive mutants, all the result of amino acid substitutions, produce low levels of molybdopterin and may have low levels of molybdoenzymes. In contrast, chlorate-resistant cnx strains have undetectable levels of molybdopterin, lack the ability to utilize nitrate or hypoxanthine as sole nitrogen sources, and are probably null mutations. Two independent alterations at residue Gly-148 in the large subunit, CnxH, result in temperature sensitivity, not the thermolabile nitrate reductase); Aspergillus nidulans [Unkles 1999]
- malfunction (chlorate-sensitive mutants, all the result of amino acid substitutions, produce low levels of molybdopterin and may have low levels of molybdoenzymes. In contrast, chlorate-resistant cnx strains have undetectable levels of molybdopterin, lack the ability to utilize nitrate or hypoxanthine as sole nitrogen sources, and are probably null mutations. Two independent alterations at residue Gly-148 in the large subunit, CnxH, result in temperature sensitivity, not the thermolabile nitrate reductase. Molybdopterin is undetectable in the chlorate-resistant mutants, cnxG4 and cnxH3, whereas up to 2% and 10% of the wild-type level is found in the chlorate-sensitive strains cnxG2 and cnxH1, respectively); Aspergillus nidulans [Unkles 1999]
- malfunction (genetic deficiencies of enzymes involved in Moco biosynthesis in humans lead to a severe and usually fatal disease); Homo sapiens [Rudolph 2001]
- malfunction (the viviparous seed mutant, viviparous15 (vp15), isolated from the Uniform Mu transposon-tagging population, shows an early seedling lethal phenotype, it also shows reduced activities of several enzymes that require molybdenum cofactor (MoCo) in vp15 mutant seedlings, overview. Because MoCo is required for abscisic acid biosynthesis, the viviparous phenotype is probably caused by abscisic acid deficiency); Zea mays [Suzuki 2006]
- metabolism (MPT synthase catalyzes the second step of molybdenum cafactor biosynthesis); Staphylococcus aureus, Escherichia coli [Daniels 2008]
- metabolism (molybdopterin (MPT) synthase catalyzes the final step in the biosynthesis of MPT, the metal-binding organic portion of the molybdenum cofactor, Moco); Escherichia coli [Wuebbens 2003]
- metabolism (molybdopterin synthase is involved in the conversion of precursor Z to molybdopterin in the molybdenum cofactor biosynthetic pathway); Homo sapiens [Sloan 1999]
- physiological function (MPT is formed by incorporation of two sulfur atoms into precursor Z, which is catalyzed by MPT synthase. The thiocarboxylation of the C-terminus of MoaD serves as the source of sulfur that is transferred to precursor Z); Escherichia coli [Gutzke 2001]
- physiological function (conversion of the sulfur- and metal-free precursor Z to mylobdopterin by MPT synthase involving the transfer of sulfur atoms from a C-terminal MoaD thiocarboxylate to the C-1' and C-2' positions of precursor Z. In the complex, precursor Z is bound by strictly conserved residues in a pocket at the MoaE dimer interface in close proximity of the C-terminal glycine of MoaD, conformational changes in a loop that participates in interactions with precursor Z); Staphylococcus aureus, Escherichia coli [Daniels 2008]
- physiological function (the enzyme is involved in the biosynthesis of the molybdenum cofactor. In the cofactor, the metal is complexed to the unique cis-dithiolene moiety located on the pyran ring of molybdopterin, molybdopterin synthase is responsible for adding the dithiolene to a desulfo precursor termed precursor Z. The sulfur used for dithiolene formation is carried in the form of a thiocarboxylate at the MoaD C terminus. The unique cis-dithiolene moiety of MPT chelates molybdenum or tungsten within Moco. The MoeB protein is essential for the formation of the MoaD thiocarboxylate, serving in the transfer of the dithiolene sulfur atoms, is essential for MPT synthase activity); Escherichia coli [Wuebbens 2003]
- physiological function (the molybdenum cofactor contains a tricyclic pyranopterin, termed molybdopterin (MPT), that bears the cis-dithiolene group responsible for molybdenum ligation. The dithiolene group of MPT is generated by MPT synthase); Homo sapiens [Rudolph 2001]
- physiological function (the small and large subunits in humans, MOCO1-A and MOCO1-B, respectively, together form molybdopterin synthase which adds sulphur to precursor Z); Homo sapiens [Sloan 1999]

Source tissue:
- seed; Zea mays [Suzuki 2006]
- seedling; Zea mays [Suzuki 2006]

Variants:
- a deletion of Ala150 is introduced into MOCS2B, attempts to purify MOCS2B-A150DELTA fails because the protein forms inclusion bodies upon expression in the Escherichia coli cells. Construction of a MOCS2B variant lacking the first 43 amino acid residues, the DELTA1-43 variant of MOCS2B is unstable because the majority of the protein was rapidly degraded during or after purification; Homo sapiens [Leimkuhler 2003]
- isolation of cnxG and cnxH mutants, i.e. mutations cnxG10, cnxG24, cnxG100, cnxG166, cnxH43, cnxH86, cnxH89, cnxH255, and cnxH604, overview. Precursor Z and molybdopterin levels in chlorate-resistant and chlorate-sensitive cnxG and cnxH mutant strains, i.e. strains cnxG4 and cnxH3, and strains cnxG2 and cnxH1, overview; Aspergillus nidulans [Unkles 1999]
- isolation of cnxG and cnxH mutants, i.e. mutations cnxG10, cnxG24, cnxG100, cnxG166, cnxH43, cnxH86, cnxH89, cnxH255, and cnxH604, overview. Precursor Z and molybdopterin levels in chlorate-resistant and chlorate-sensitive cnxG and cnxH mutant strains, overview. Molybdopterin is undetectable in the chlorate-resistant mutants, cnxG4 and cnxH3, whereas up to 2% and 10% of the wild-type level is found in the chlorate-sensitive strains cnxG2 and cnxH1, respectively. The chlorate-sensitive A. nidulans strain, cnxH1, contains an alteration of the translational stop codon such that it is translated to give the amino acid residue Cys, now residue 196, followed by 31 novel amino acids before the next observed stop codon; Aspergillus nidulans [Unkles 1999]
- the viviparous mutant vp15 shows a Mu insertion in a gene encoding the small subunit of molybdopterin synthase. Mutant seedlings rescued in soil or agar media are typically smaller than the wild-type, with spindly leaves, MoCo-dependent enzyme activities are reduced in the vp15 mutants, phenotype, overview; Zea mays [Suzuki 2006]
- E125K (inactive mutant); Staphylococcus aureus [Daniels 2008]
- E128K (inactive mutant); Escherichia coli [Daniels 2008]
- E128K (site-directed mutagenesis, mutant of MoaE, the MPT synthase containing E128K MoaE is 16.6times slower than the wild-type protein); Escherichia coli [Wuebbens 2003]
- E141DELTA (site-directed mutagenesis, the mutant shows reduced activity compared to the wild-type enzyme, 12.3times slower than the wild-type protein, truncation of the C-terminal helix might be predicted to disrupt interaction with MoaD-SH); Escherichia coli [Wuebbens 2003]
- E141DELTA (site-directed mutagenesis, the mutant shows reduced activity compared to the wild-type enzyme, formate binding site structure in the E141DELTA MoaE variant, overview); Escherichia coli [Rudolph 2003]
- E168K (naturally occuring substitution in MOCS2B, the E168K mutation, identified in a severely affected patient, attenuates binding of precursor Z, the MPT synthase tetramer is readily formed in mixtures of MOCS2B-E168K with equimolar amounts of MOCS2A); Homo sapiens [Leimkuhler 2003]
- F34A (site-directed mutagenesis, mutant of MoaE, the mutant shows reduced activity compared to the wild-type enzyme); Escherichia coli [Wuebbens 2003]
- G81DELTA (deletion of the MoaD C-terminal glycine (G81DELTA MoaD-SH) completely abolishes MPT synthase activity); Escherichia coli [Wuebbens 2003]
- K119A (site-directed mutagenesis, mutant of MoaE, the mutant shows loss of activity, probably due to complete failure to form the heterotetramer); Escherichia coli [Wuebbens 2003]
- K123A (site-directed mutagenesis, mutant of MoaE); Staphylococcus aureus [Daniels 2008]
- K126A (site-directed mutagenesis, mutant of MoaE); Escherichia coli [Daniels 2008]
- K126A (site-directed mutagenesis, mutant of MoaE, the mutant shows reduced activity compared to the wild-type enzyme. The intermediate, rather than MPT, is the major product of the K126A synthase reaction); Escherichia coli [Wuebbens 2003]
- M115A (site-directed mutagenesis, mutant of MoaE, the mutant shows reduced activity compared to the wild-type enzyme); Escherichia coli [Wuebbens 2003]
- R140A (site-directed mutagenesis, mutant of MoaE, the mutant shows reduced activity compared to the wild-type enzyme); Escherichia coli [Wuebbens 2003]
- R39A (site-directed mutagenesis, mutant of MoaE, the mutant shows reduced activity compared to the wild-type enzyme); Escherichia coli [Wuebbens 2003]
- V7F (naturally occuring substitution in MOCS2A, identified in a patient with an unusual mild form of the disease, the mutation weakens the interaction between MOCS2A and MOCS2B, the MOCS2A-V7F variant does not form a complex with MOCS2B in either its carboxylated or thiocarboxylated form, and the mutant MPT synthase shows 90% reduced activity compared to the wild-type enzyme); Homo sapiens [Leimkuhler 2003]

Subunits:
- MoaD is capable of forming two different stable, yet reversible, heterotetrameric complexes that perform biochemically distinct reactions involving the C terminus of MoaD; Escherichia coli [Wuebbens 2003]
- comparison of structures and sequences of MPT synthases from different species, overview. The side chains of the aromatic residues Phe D7, Phe D75, Tyr E55 and Trp E125 are forming the hydrophobic core of the heterodimer interface, the highly conserved active site residues are Arg39, Lys119, Lys126 and Arg140 in the large subunit; Homo sapiens [Rudolph 2001]
- human MPT synthase contains the subunits MOCS2A and MOCS2B; Homo sapiens [Leimkuhler 2003]
- x * 21600, large sbunit CnxH, SDS-PAGE; Aspergillus nidulans [Unkles 1999]
- x * 8757.94, recombinant carboxylated MoaD, sequence calculation, x * 8774.03, recombinant thiocarboxylated MoaD, sequence calculation, x * 8757.72, recombinant carboxylated MoaD, mass spectrometry, x * 8774.00, recombinant thiocarboxylated MoaD, mass spectrometry; Escherichia coli [Gutzke 2001]
- x * 9600, small subunit CnxG, SDS-PAGE; Aspergillus nidulans [Unkles 1999]
- heterotetramer (2 * 17000 + 2 * 10000, SDS-PAGE); Mycobacterium tuberculosis [Narrandes 2015]
- heterotetramer (2 * 6900, MoaD, + 2 * 16500, MoaE, SDS-PAGE, composed of two small MoaD and two large subunits MoaE. Both forms of MoaD, carboxylated and thiocarboxylated, are monomeric and are able to form a heterotetrameric complex after coincubation in equimolar ratios with MoaE, but only the thiocarboxylated MPT synthase complex is able to convert precursor Z in vitro to MPT); Escherichia coli [Gutzke 2001]
- heterotetramer (2 * 9700, subunit MOCO1-A, + 2 * 20900, subunit MOCO1-B, SDS-PAGE); Homo sapiens [Sloan 1999]
- heterotetramer (2 * 9800, subunit MOCS2A, + 2 * 20800, subunit MCS2B, SDS-PAGE); Homo sapiens [Leimkuhler 2003]
- heterotetramer (the MPT synthase protein consists of two large (MoaE) and two small (MoaD) subunits with the MoaD subunits located at opposite ends of a central MoaE dimer); Staphylococcus aureus, Escherichia coli [Daniels 2008]
- heterotetramer (the crystal structure of MPT synthase reveals a heterotetrameric protein in which the C-terminus of each small subunit is inserted into a large subunit to form the active site); Homo sapiens [Rudolph 2001]
- tetramer (dimer of dimers containing the MoaD and MoaE proteins, the enzyme is an alpha2beta2 heterotetramer of the smaller MoaD and larger MoaE proteins); Escherichia coli [Wuebbens 2003]

Molecular weight:
- 10000 Da; Mycobacterium tuberculosis [Narrandes 2015]
- 16500 Da (2 * 6900, MoaD, + 2 * 16500, MoaE, SDS-PAGE, composed of two small MoaD and two large subunits MoaE. Both forms of MoaD, carboxylated and thiocarboxylated, are monomeric and are able to form a heterotetrameric complex after coincubation in equimolar ratios with MoaE, but only the thiocarboxylated MPT synthase complex is able to convert precursor Z in vitro to MPT); Escherichia coli [Gutzke 2001]
- 17000 Da; Mycobacterium tuberculosis [Narrandes 2015]
- 20800 Da (2 * 9800, subunit MOCS2A, + 2 * 20800, subunit MCS2B, SDS-PAGE); Homo sapiens [Leimkuhler 2003]
- 20900 Da (2 * 9700, subunit MOCO1-A, + 2 * 20900, subunit MOCO1-B, SDS-PAGE); Homo sapiens [Sloan 1999]
- 21600 Da (x * 21600, large sbunit CnxH, SDS-PAGE); Aspergillus nidulans [Unkles 1999]
- 46100 Da (carboxylated MPT synthase, gel filtration); Escherichia coli [Gutzke 2001]
- 52800 Da (thiocarboxylated MPT synthase, gel filtration); Escherichia coli [Gutzke 2001]
- 6900 Da (2 * 6900, MoaD, + 2 * 16500, MoaE, SDS-PAGE, composed of two small MoaD and two large subunits MoaE. Both forms of MoaD, carboxylated and thiocarboxylated, are monomeric and are able to form a heterotetrameric complex after coincubation in equimolar ratios with MoaE, but only the thiocarboxylated MPT synthase complex is able to convert precursor Z in vitro to MPT); Escherichia coli [Gutzke 2001]
- 9600 Da (x * 9600, small subunit CnxG, SDS-PAGE); Aspergillus nidulans [Unkles 1999]
- 9700 Da (2 * 9700, subunit MOCO1-A, + 2 * 20900, subunit MOCO1-B, SDS-PAGE); Homo sapiens [Sloan 1999]
- 9800 Da (2 * 9800, subunit MOCS2A, + 2 * 20800, subunit MCS2B, SDS-PAGE); Homo sapiens [Leimkuhler 2003]

pH optimum:
- 7.2 (assay at); Staphylococcus aureus, Escherichia coli, Homo sapiens [Daniels 2008, Wuebbens 2003, Leimkuhler 2003]
- 8 (assay at); Homo sapiens [Rudolph 2001]

Temperature optimum:
- 22 °C (assay at room temperature); Staphylococcus aureus, Escherichia coli, Homo sapiens [Daniels 2008, Wuebbens 2003, Leimkuhler 2003]
- 30 °C (assay at); Homo sapiens [Rudolph 2001]

Crystal structure:
- purified MoaB, sitting drop vapour diffusion method, 0.001 ml of 11 mg/ml protein in 20 mM Tris-HCl, pH 8.0, 150 mM NaCl, are mixed with 0.001 ml of well solution containing 20% w/v PEG 3350, and 0.2 M tripotassium citrate monohydrate, 20°C, 2 weeks, X-ray diffraction structure determination and analysis at 1.64 A resolution; Thermus thermophilus [Kanaujia 2007]
- purified recombinant apo form molybdopterin synthase and molybdopterin synthase-precursor Z complex using wild-type and mutant K126A MoeE, X-ray diffraction structure determination and analysis, structure modeling with the enzyme from Staphylococcu aureus, overview; Escherichia coli [Daniels 2008]
- purified recombinant enzyme, vapor diffusion, protein in M NaCl, 0.1 M HEPES, pH 7.5, is mixed with mother liquor containing 20% v/v glycerol, X-ray diffraction structure determination and analysis at 1.45 A resolution; Homo sapiens [Rudolph 2001]
- purified recombinant His-tagged apo form molybdopterin synthase and molybdopterin synthase-precursor Z complex using wild-type and mutant K123A MoeE, 10 mg/ml protein in a buffer containing 50 mM Tris-HCl, pH 8.0, and 50 mM NaCl, mixed with a precipitant consisting of 2.0 M sodium formate and 0.1 M sodium acetate, pH 5.3, at 22°C, 2 days, for the enzyme complex with precursor Z, 18% w/v PEG 8000, 0.1% polyvinylpyrrollidone K15, and 0.1 M Tris-HCl, pH 8.0, at 4°C is used, X-ray diffraction structure determination and analysis at 2.0 A resolution for the apoenzyme and at 2.5 A resolution for the enzyme complex, molecular replacement with MOLREP, modeling using the cyrstal structure of the Escherichia coli MPT synthase, overview; Staphylococcus aureus [Daniels 2008]
- purified recombinant MoaE, MoaD, and mutant MoeE E141DELTA, the MoaD-MoeB complex is crystallized using 1.1 M (NH4)2SO4 and 0.1 M HEPES, pH 7.5, as precipitant at a protein concentration of 15 mg/ml within 4-8 months, MoeE mutant E141DELTA at a protein concentration of 20 mg/ml is crystallized from a solution containing 600 mM sodium formate, 15% polyethylene glycol 4000, 10% isopropyl alcohol, and 100 mM Tris, pH 7.5, within 2-3 days, X-ray diffraction structure determination and analysis at 1.9-2.4 A resolution; Escherichia coli [Rudolph 2003]
- structure at 2.1 A resolution. The overall structure is hetero-tetrameric, consisting of a MoaE2 dimer flanked on either side by single MoaD2 subunits. The carboxyl-terminal domain of MoaD2 inserted into MoaE2, forming the active pocket; Mycobacterium tuberculosis [Wang 2019]
- structure at 2.6 A resolution. The overall structure is hetero-tetrameric, consisting of a MoaE2 dimer flanked on either side by single MoaD2 subunits. The carboxyl-terminal domain of MoaD2 inserted into MoaE2, forming the active pocket; Mycolicibacterium smegmatis [Wang 2019]

Cloning:
- DNA and amino acid sequence determination and analysis, cDNA clones ATCC 960768 from adult uterus and ATCC 331184 from fetal liver and spleen, the MOCO1 locus resides on human chromosome 5 encoding subunits MOCO1-A and MOCO1-B; Homo sapiens [Sloan 1999]
- expressed in Escherichia coli BL21(DE3) cells; Mycobacterium tuberculosis [Narrandes 2015]
- expression of MoaB in Escherichia coli strain BL21(DE3); Thermus thermophilus [Kanaujia 2007]
- genes moaD and moaE, expression of intein-fusion thiocarboxylated MoaD, expression of wild-type and mutant MoaDs and MoaEs in Escherichia coli strain BL21(DE3); Escherichia coli [Wuebbens 2003]
- genes moaD and moaE,expression of His-tagged wild-type and mutant protein in Escherichia coli strain M15; Escherichia coli [Gutzke 2001]
- genes moaE and moaD, expression of His6-tagged MoaE and MoaD in Escherichia coli strain Rosetta (DE3); Staphylococcus aureus [Daniels 2008]
- MOCS2A and MOCS2B genotyping, recombinant expression of human subunits MOCS2A and MOCS2B in Escherichia coli strain BL21(DE3), functional complementation of Escherichia coli moaD and moaE mutants. In vitro translation and mutagenesis experiments of MOCS2A and MOCS2B; Homo sapiens [Leimkuhler 2003]
- recombinant expression in Escherichia coli strain BL21(DE3); Homo sapiens [Rudolph 2001]
- vp15 mutant, DNA and amino acid sequence determination and analysis, using a high-throughput strategy for analysis of high-copy Mu lines, i.e. MuTAIL PCR to extract genomic sequences flanking the Mu transposons in the vp15 line. the vp15 maps to chromosome 5L. Two allelic mutations confirm that Vp15 encodes a plant MPT synthase small subunit, ZmCNX7; Zea mays [Suzuki 2006]

Purification:
- recombinaant MoaB from Escherichia coli strain BL21(DE3) by ultracentrifugation, hydrophobic interaction chromatography, gel filtration, anion and cation exchange chromatography, an hydroxyapatite chromatography; Thermus thermophilus [Kanaujia 2007]
- recombinant enzyme from Escherichia coli strain BL21(DE3) by ammonium sulfate fractionation, dialysis, and gel filtration; Homo sapiens [Rudolph 2001]
- recombinant fully activated MoaD, MoaE, and the E141DELTA variant of MoaE; Escherichia coli [Rudolph 2003]
- recombinant His-tagged wild-type and mutant protein from Escherichia coli strain M15 by nickel affinity chromatography and gel filtration. Elution of carboxylated or thiocarboxylated protein is induced by using a cleavage buffer containing 20 mM Tris/HCl, 500 mM NaCl, 0.1 mM EDTA, pH 8.0, with either 30 mM dithiothreitol or 30 mM ammonium sulfide, respectively. The cleavage reaction is performed at 4°C for at least 24 h; Escherichia coli [Gutzke 2001]
- recombinant His6-tagged MoaE and MoaD from Escherichia coli strain Rosetta (DE3) by nickel affinity chromatography and gel filtration; Staphylococcus aureus [Daniels 2008]
- recombinant human subunits MOCS2A and MOCS2B from Escherichia coli strain BL21(DE3) by ammonium sulfate fractionation and gel filtration. The separately purified subunits readily assemble into a functional MPT synthase tetramer; Homo sapiens [Leimkuhler 2003]
- recombinant intein-fusion wild-type and mutant MoaDs and MoaEs from Escherichia coli strain BL21(DE3) by ammonium sulfate fractionation, gel filtration, and chitin affinity chromatography, intein cleavage, followed by another step of gel filtration; Escherichia coli [Wuebbens 2003]

Names used:
- CnxG (small subunit, gene name); Aspergillus nidulans [Unkles 1999]
- CnxH (large ubunit, gene name); Aspergillus nidulans [Unkles 1999]
- MoaB; Thermus thermophilus [Kanaujia 2007]
- MoaD (subunit); Mycobacterium tuberculosis [Narrandes 2015]
- MoaE (catalytic subunit); Mycobacterium tuberculosis [Narrandes 2015]
- MoaE2; Mycobacterium tuberculosis, Mycolicibacterium smegmatis [Wang 2019]
- MoaX (carrier subunit); Mycobacterium tuberculosis [Narrandes 2015]
- molybdenum cofactor biosynthesis protein; Mycolicibacterium smegmatis [Wang 2019]
- molybdenum cofactor biosynthesis protein E; Mycobacterium tuberculosis [Wang 2019]
- MPT synthase; Staphylococcus aureus, Escherichia coli, Homo sapiens, Zea mays, Mycobacterium tuberculosis [Daniels 2008, Wuebbens 2003, Leimkuhler 2003, Rudolph 2001, Suzuki 2006, Narrandes 2015]
- Rv3323c; Mycobacterium tuberculosis [Narrandes 2015]
- TTHA0341; Thermus thermophilus [Kanaujia 2007]

References:
[Kanaujia 2007] Kanaujia, S.P.; Ranjani, C.V.; Jeyakanthan, J.; Ohmori, M.; Agari, K.; Kitamura, Y.; Baba, S.; Ebihara, A.; Shinkai, A.; Kuramitsu, S.; Shiro, Y.; Sekar, K.; Yokoyama, S. Cloning, expression, purification, crystallization and preliminary X-ray crystallographic study of molybdopterin synthase from Thermus thermophilus HB8 (2007), Acta Crystallogr. Sect. F, 63, 324-326.
[Daniels 2008] Daniels, J.N.; Wuebbens, M.M.; Rajagopalan, K.V.; Schindelin, H. Crystal structure of a molybdopterin synthase-precursor Z complex: insight into its sulfur transfer mechanism and its role in molybdenum cofactor deficiency (2008), Biochemistry, 47, 615-626.
[Unkles 1999] Unkles, S.E.; Heck, I.S.; Appleyard, M.V.; Kinghorn, J.R. Eukaryotic molybdopterin synthase. Biochemical and molecular studies of Aspergillus nidulans cnxG and cnxH mutants (1999), J. Biol. Chem., 274, 19286-19293.
[Gutzke 2001] Gutzke, G.; Fischer, B.; Mendel, R.R.; Schwarz, G. Thiocarboxylation of molybdopterin synthase provides evidence for the mechanism of dithiolene formation in metal-binding pterins (2001), J. Biol. Chem., 276, 36268-36274.
[Rudolph 2003] Rudolph, M.J.; Wuebbens, M.M.; Turque, O.; Rajagopalan, K.V.; Schindelin, H. Structural studies of molybdopterin synthase provide insights into its catalytic mechanism (2003), J. Biol. Chem., 278, 14514-14522.
[Wuebbens 2003] Wuebbens, M.M.; Rajagopalan, K.V. Mechanistic and mutational studies of Escherichia coli molybdopterin synthase clarify the final step of molybdopterin biosynthesis (2003), J. Biol. Chem., 278, 14523-14532.
[Leimkuhler 2003] Leimkuhler, S.; Freuer, A.; Araujo, J.A.; Rajagopalan, K.V.; Mendel, R.R. Mechanistic studies of human molybdopterin synthase reaction and characterization of mutants identified in group B patients of molybdenum cofactor deficiency (2003), J. Biol. Chem., 278, 26127-26134.
[Rudolph 2001] Rudolph, M.J.; Wuebbens, M.M.; Rajagopalan, K.V.; Schindelin, H. Crystal structure of molybdopterin synthase and its evolutionary relationship to ubiquitin activation (2001), Nat. Struct. Biol., 8, 42-46.
[Sloan 1999] Sloan, J.; Kinghorn, J.R.; Unkles, S.E. The two subunits of human molybdopterin synthase: evidence for a bicistronic messenger RNA with overlapping reading frames (1999), Nucleic Acids Res., 27, 854-858.
[Suzuki 2006] Suzuki, M.; Settles, A.M.; Tseung, C.W.; Li, Q.B.; Latshaw, S.; Wu, S.; Porch, T.G.; Schmelz, E.A.; James, M.G.; McCarty, D.R. The maize viviparous15 locus encodes the molybdopterin synthase small subunit (2006), Plant J., 45, 264-274.
[Narrandes 2015] Narrandes, N.C.; Machowski, E.E.; Mizrahi, V.; Kana, B.D. Cleavage of the moaX-encoded fused molybdopterin synthase from Mycobacterium tuberculosis is necessary for activity (2015), BMC Microbiol., 15, 22.
[Wang 2019] Wang, H.; Chen, X.; Zhang, W.; Zhou, W.; Liu, X.; Rao, Z. Structural analysis of molybdopterin synthases from two mycobacterial pathogens (2019), Biochem. Biophys. Res. Commun., 511, 21-27 .